MNXR144939: D-Galacturonate exchange

Reaction: aldehydo-D-galacturonate [side 1] = aldehydo-D-galacturonate [side 2]
Mass and charge balanced. Transport between compartments.

The same reaction in each source database:
- BiGG EX_galur_e (D-Galacturonate exchange): D-Galacturonate [model boundary] = D-Galacturonate [extracellular]
- BiGG GALUR_Et (D-Galacturonate transport (transport mechanism unknown - evidence from biolog data)): D-Galacturonate [cytosol] = D-Galacturonate [extracellular]
- BiGG GALURtex (D-galacturonate transport via diffusion (extracellular to periplasm)): D-Galacturonate [periplasm] = D-Galacturonate [extracellular]
- VMH GALURtex: D-Galacturonate [extracellular] => D-Galacturonate [periplasm]
